Hydrogen sulfide biosynthesis in Vibrio cholerae serotype O1 (strain M66-2)

Class: Sulfur metabolism

Sub-pathway: sulfite from sulfate
Step 1 of 3: Sulfate adenylyltransferase subunit 2, gene cysD (VCM66_2480), UniProt C3LRM2, EC 2.7.7.4
  sulfate + ATP + H(+) = adenosine 5'-phosphosulfate + diphosphate [RHEA:18133]
  Function: With CysN forms the ATP sulfurylase (ATPS) that catalyzes the adenylation of sulfate producing adenosine 5'-phosphosulfate (APS) and diphosphate, the first enzymatic step in sulfur assimilation pathway. APS synthesis involves the formation of a high-energy phosphoric-sulfuric acid anhydride bond driven by GTP hydrolysis by CysN coupled to ATP hydrolysis by CysD.
  Evidence for the pathway: by sequence model
Step 1 of 3: Sulfate adenylyltransferase subunit 1, gene cysN (VCM66_2479), UniProt C3LRM1, EC 2.7.7.4
  sulfate + ATP + H(+) = adenosine 5'-phosphosulfate + diphosphate [RHEA:18133]
  Function: With CysD forms the ATP sulfurylase (ATPS) that catalyzes the adenylation of sulfate producing adenosine 5'-phosphosulfate (APS) and diphosphate, the first enzymatic step in sulfur assimilation pathway. APS synthesis involves the formation of a high-energy phosphoric-sulfuric acid anhydride bond driven by GTP hydrolysis by CysN coupled to ATP hydrolysis by CysD.
  Evidence for the pathway: by sequence model
Step 3 of 3: Phosphoadenosine 5'-phosphosulfate reductase, gene cysH (VCM66_0371), UniProt C3LRB8, EC 1.8.4.8
  [thioredoxin]-disulfide + sulfite + adenosine 3',5'-bisphosphate + 2 H(+) = [thioredoxin]-dithiol + 3'-phosphoadenylyl sulfate [RHEA:11724]
  Location: Cytoplasm
  Evidence for the pathway: by sequence model

Sub-pathway: hydrogen sulfide from sulfite (NADPH route)
Step 1 of 1: Sulfite reductase [NADPH] hemoprotein beta-component, gene cysI (VCM66_0370), UniProt C3LRB7, EC 1.8.1.2
  hydrogen sulfide + 3 NADP(+) + 3 H2O = sulfite + 3 NADPH + 4 H(+) [RHEA:13801]
  Cofactors: siroheme, [4Fe-4S] cluster
  Function: Component of the sulfite reductase complex that catalyzes the 6-electron reduction of sulfite to sulfide. This is one of several activities required for the biosynthesis of L-cysteine from sulfate.
  Evidence for the pathway: by sequence model
